HNRNPK: innate immunity interactions
Curated in InnateDB. Organism: Homo sapiens.

- ADRB2 interacts with HNRNPK (physical association). coimmunoprecipitation, epithelial cell, embryonic kidney cell line, PMID 23798571; affinity chromatography technology, PMID 23798571
- AQP5 interacts with HNRNPK (physical association). two hybrid, PMID 25416956
- Cleavage reaction involving GZMA and HNRNPK (protein cleavage; GZMA as enzyme, HNRNPK as enzyme target). protease assay, PMID 19059912
- Cleavage reaction involving GZMK and HNRNPK (protein cleavage; GZMK as enzyme, HNRNPK as enzyme target). protease assay, PMID 19059912
- Complex of 3 interactors (physical association). anti bait coimmunoprecipitation, head and neck squamous cell carcinoma cell line, PMID 26318153
- EED interacts with HNRNPK (physical association). anti bait coimmunoprecipitation, epithelial cell, prostate gland, PMID 24457600; affinity chromatography technology, PMID 24457600
- EGR1 interacts with HNRNPK (physical association; HNRNPK dna). chromatin immunoprecipitation assay, monocyte, peripheral blood, PMID 19374776
- HNRNPK interacts with CDKN1A (physical association). chromatin immunoprecipitation assay, epithelial cell, cervical cancer cell line, PMID 23092970
- ISG15 interacts with HNRNPK (physical association). affinity chromatography technology, PMID 16009940; unspecified method, epithelial cell, cervical cancer cell line, PMID 16009940
- MDM2 interacts with HNRNPK (physical association; MDM2 dna). anti bait coimmunoprecipitation, epithelial cell, cervical cancer cell line, PMID 23092970; affinity chromatography technology, PMID 22825850; affinity chromatography technology, PMID 19249676; affinity chromatography technology, PMID 23092970; affinity chromatography technology, PMID 24583282
- TP53 interacts with HNRNPK (physical association). anti bait coimmunoprecipitation, epithelial cell, cervical cancer cell line, PMID 23092970; affinity chromatography technology, PMID 23092970; anti bait coimmunoprecipitation, PMID 21821029; affinity chromatography technology, PMID 25144556